MNXR179897: R_Intracellular__S__Hydroxyhexanoyl_CoA_transport_between_cytosol_and_peroxisome

Reaction: (3S)-hydroxyhexanoyl-CoA (MNXM1104721) [side 1] = (3S)-hydroxyhexanoyl-CoA (MNXM1104721) [side 2]
Mass and charge balanced. Transport between compartments.
Compounds:
- (3S)-hydroxyhexanoyl-CoA (MNXM1104721; chebi:62075), C27H42N7O18P3S, charge -4, SMILES CCC[C@H](O)CC(=O)SCCNC(=O)CCNC(=O)[C@H](O)C(C)(C)COP(=O)([O-])OP(=O)([O-])OC[C@H]1O[C@@H](N2C=NC3=C2N=CN=C3N)[C@H](O)[C@@H]1OP(=O)([O-])[O-]

The same reaction in each source database:
- ModelSEED rxn31579 (R_Intracellular__S__Hydroxyhexanoyl_CoA_transport_between_cytosol_and_peroxisome; R_Intracellular_S__Hydroxyhexanoyl_CoA_transport; R_cxTrasport_C05268): (S)-Hydroxyhexanoyl-CoA [inside] = (S)-Hydroxyhexanoyl-CoA [outside]
